Cecr2 (MGI:MGI:1923799)
Organism: Mus musculus
Type: Gene Ontology causal activity model

Annotated activities:
- Cecr2 has ATP-dependent chromatin remodeler activity [GO_REF:0000008]
- Cecr2 acts causally upstream of or within neural tube closure [PMID 21246654]
- Cecr2 acts causally upstream of or within neural fold formation [PMID 21246654]
- Cecr2 acts causally upstream of or within single fertilization [PMID 22154806]
- Cecr2 acts causally upstream of or within neural tube development [PMID 22045912]
- Cecr2 acts causally upstream of or within cochlea development (results in development of cochlear duct) [PMID 21246654]
- Cecr2 acts causally upstream of or within inner ear receptor cell stereocilium organization (occurs in organ of Corti; occurs in ear hair cell) [PMID 21246654]
Other statements:
- Cecr2 (located in euchromatin) [PMID 9701556]
- Cecr2 (part of CERF complex) [GO_REF:0000008]
- Cecr2 (part of ISWI-type complex (part of testis)) [PMID 22154806]
- inner ear receptor cell stereocilium organization (occurs in organ of Corti) [PMID 21246654]